SBML model, repository sybila/biodivine-boolean-models: Guard Cell Abscisic Acid Signaling (part 1 of 2)

Publication: PMID 16968132

Plants both lose water and take in carbon dioxide through microscopic stomatal pores, each of which is regulated by a surrounding pair of guard cells. During drought, the plant hormone abscisic acid (ABA) inhibits stomatal opening and promotes stomatal closure, thereby promoting water conservation. Dozens of cellular components have been identified to function in ABA regulation of guard cell volume and thus of stomatal aperture, but a dynamic description is still not available for this complex process. Here we synthesize experimental results into a consistent guard cell signal transduction network for ABA-induced stomatal closure, and develop a dynamic model of this process. Our model captures the regulation of more than 40 identified network components, and accords well with previous experimental results at both the pathway and whole-cell physiological level. By simulating gene disruptions and pharmacological interventions we find that the network is robust against a significant fraction of possible perturbations. Our analysis reveals the novel predictions that the disruption of membrane depolarizability, anion efflux, actin cytoskeleton reorganization, cytosolic pH increase, the phosphatidic acid pathway, or K(+) efflux through slowly activating K(+) channels at the plasma membrane lead to the strongest reduction in ABA responsiveness. Initial experimental analysis assessing ABA-induced stomatal closure in the presence of cytosolic pH clamp imposed by the weak acid butyrate is consistent with model prediction. Simulations of stomatal response as derived from our model provide an efficient tool for the identification of candidate manipulations that have the best chance of conferring increased drought stress tolerance and for the prioritization of future wet bench analyses. Our method can be readily applied to other biological signaling networks to identify key regulatory components in systems where quantitative information is limited.

Compartments: extracellular; cytosol

Species
- ABA: symbol S_29; in extracellular; fixed. Abscisic Acid Molecular Formula: C15
- ABH1: symbol S_30; in extracellular; fixed. Nuclear cap-binding protein subunit 1 Part of a cap binding complex that binds the 5' mRNA cap.
- GCR1: symbol S_40; in extracellular; fixed. G-protein-coupled receptor 1 [Arabidopsis thaliana (thale cress)]
- ERA1: symbol S_41; in extracellular; fixed. Farnesyltransferase subunit beta [Arabidopsis thaliana (thale cress)]
- CaIM: symbol S_1; in cytosol; initial 0; levels 0-1. Represents Ca2+ influx across the plasma membrane [1].
- KOUT: symbol S_2; in cytosol; initial 0; levels 0-1. K+ efflux through slowly activating outwardly-rectifying K+ channels at the plasma membrane [1].
- NO: symbol S_3; in cytosol; initial 0; levels 0-1. Nitric Oxide PubChem ID: 145068 Mole
- PEPC: symbol S_4; in cytosol; initial 0; levels 0-1. Phosphoenolpyruvate carboxylase UniProt ID: Q9MAH0 Gene Name: PPC1
- KEV: symbol S_5; in cytosol; initial 0; levels 0-1. K+ efflux from the vacuole to the cytosol  [1].
- SphK: symbol S_6; in cytosol; initial 0; levels 0-1. Sphingosine Kinase UniProt ID: Q9NYA1 Gene Name: SPHK1 Gene
- OST1: symbol S_7; in cytosol; initial 0; levels 0-1. Protein Kinase Open Stomata 1 UniProt ID: Q940H6 Gene Name: OST1
- Actin: symbol S_8; in cytosol; initial 0; levels 0-1. Actin (Homo sapiens) Uniprot ID: P60709 Gene Name: ACTB Gene ID: 60
- HTPase: symbol S_9; in cytosol; initial 0; levels 0-1. H(+)-ATPase 1 [Arabidopsis thaliana (thale cress)] UniProt ID: P20649
- GPA1: symbol S_10; in cytosol; initial 0; levels 0-1. Guanine nucleotide-binding protein alpha-1 subunit [Arabidopsis thaliana(thale cress)]
- PLD: symbol S_11; in cytosol; initial 0; levels 0-1. Uniprot ID: Q13393 Uniprot ID: O14939 Uniprot ID: Q8N7P1 Uniprot ID: Q8IV08
- InsP6: symbol S_12; in cytosol; initial 0; levels 0-1. Inositol hexaphosphate PubChem ID:
- AnionEM: symbol S_13; in cytosol; initial 0; levels 0-1. Represents anion efflux at the plasma membrane [1].
- Ca2_c: symbol S_14; in cytosol; initial 0; levels 0-1. Represents CA2+ increase in the cytosol [1].
- ROS: symbol S_15; in cytosol; initial 0; levels 0-1. Represents reactive oxygen intermediaries/species.
- ABI1: symbol S_16; in cytosol; initial 0; levels 0-1. Represents two protein phosphatases [1]: Protein Phosphatase 2C
- Depolar: symbol S_17; in cytosol; initial 0; levels 0-1. Plasma membrane depolarization [1].
- Ca2_ATPase: symbol S_18; in cytosol; initial 0; levels 0-1. Represents Ca2+ and Ca2+/H+ antiporters responsible for Ca2+ efflux at the plasma membrane [1]. Includes: Calcium-transporting ATPase 1 UniProt ID: Q37145 Gene Name: ACA1
- InsPK: symbol S_19; in cytosol; initial 0; levels 0-1. Inositol polyphosphate multikinase alpha UniProt ID: Q9LY23
- Closure: symbol S_20; in cytosol; initial 0; levels 0-1. Represents closure of stomatal pores [1].
- pH: symbol S_21; in cytosol; initial 0; levels 0-1. Represents pH Phagocytosis (mouse) in coninfection for more info: http://www.ncbi.nlm.nih.gov/mesh/68010587 PH protein in the Drosophila segmentation model (2013)
- Malate: symbol S_22; in cytosol; initial 0; levels 0-1. Malate PubChem ID:
- cGMP: symbol S_23; in cytosol; initial 0; levels 0-1. Cyclic GMP PubChem ID:
- InsP3: symbol S_24; in cytosol; initial 0; levels 0-1. Inositol 1,4,5-triphosphate PubChem ID: 55310
- GC: symbol S_25; in cytosol; initial 0; levels 0-1. Guanosine cyclase May be membrane bound, or soluble to the cytosol. Many channel proteins also have guanosine cyclase activity in plants. In humans, soluble GC is a heterodimeric protein composed of one alpha subunit and one beta subunit.
- PA: symbol S_26; in cytosol; initial 0; levels 0-1. Phosphatidic acid PubChem ID:
- RAC1: symbol S_27; in cytosol; initial 0; levels 0-1. Ras-related C3 botulinum toxin substrate 1 (rho family, small GTP binding protein
- NIA12: symbol S_28; in cytosol; initial 0; levels 0-1. Represents nitrate reductase [1], either: Nitrate Reductase 1 (Arabidopsis thaliana) UniProt ID: P11832
- RCN1: symbol S_31; in cytosol; initial 0; levels 0-1. Serine/threonine-protein phosphatase 2A regulatory subunit A alpha isoform [Arabidopsis thaliana (thale cress)]
- ADPRc: symbol S_32; in cytosol; initial 0; levels 0-1. ADP Ribose Cyclase (Homo sapiens) UniProt ID: P28907 Gene Name: CD38 Gene ID: 952